HSPB1-associated protein 1
KEGG ortholog K19375
Symbol: HSPBAP1

Functional classification
  KEGG Orthology (KO) > Brite Hierarchies > Protein families: genetic information processing > Chaperones and folding catalysts
  Chaperones and folding catalysts > Other chaperones and cochaperones > Others

Genes in model organisms
  Homo sapiens (human): HSPBAP1
  Mus musculus (house mouse): Hspbap1
  Drosophila melanogaster (fruit fly): HSPBAP1
  Rattus norvegicus (rat): Hspbap1
  Danio rerio (zebrafish): hspbap1

References
  Liu C et al. Identification and characterization of a novel protein from Sertoli cells, PASS1, that associates with mammalian small stress protein hsp27. J Biol Chem 275:18724-31 (2000) doi:10.1074/jbc.M001981200
